Ras-induced Senescence and its Physiological Relevance in Cancer
Ras-induced Senescence and its Physiological Relevance in Cancer. Teresa DiMauro, et al. Curr Cancer Drug Targets. ;10(8):869-876. PMC4023163, Figure 1

Oncogene Induced Senescence (OIS) can initially be driven an activating mutation in Ras oncogene and eventual amplification of activated Ras signal. Mutated Ras then induces OIS through the cooperation of the MapK signaling cascade, the DNA damage response pathway and the SASP response. Activation of the MapK cascade leads to p38 activation through a series of phosphorylation events, which then activates MapKap Kinase 3 (3pK), which in turn phosphorylates Bmi1. This phosphorylation, along with chromatin modifications within the Ink4a locus, releases Bmi11 from the Ink4a locus allowing transcription of p16Ink4a and p19Arf. Upregulation of p16Ink4a proteins leads to SAHF formation and therefore repression of E2F target genes. Additionally, amplification of the activated Ras signal leads to the generation of Reactive Oxygen Species (ROS) and replication stress thereby engaging the DNA Damage Response. This response may promote senescence directly though up-regulation p53 in a direct manner, or through the activation of the SASP response. In addition, the DNA Damage Response also contributes to senescence through p53. For details and references, see corresponding section in the text.
